Curated chemical-gene interactions, Comparative Toxicogenomics Database
Organism: Mus musculus

Effects on cell and tissue processes:
- the compound inhibits the reaction [[9-cis-retinal results in increased cellular response to high light intensity] which results in increased cell death], in Photoreceptor Cells, Cell Line (PMID 24519941)

Compound: Guanfacine (MeSH D016316)
